Relations of Homo sapiens FZR1 in Comparative Toxicogenomics Database, through Pathway Commons

FZR1 is affected by 17beta-estradiol [PMID 23029392]; 2,3,7,8-tetrachlorodibenzodioxine [PMID 21296121, 32109520]; 4,4'-sulfonyldiphenol [PMID 31601247]; Arsenic [PMID 25304211]; Copper [PMID 30911355]; FR900359 [PMID 37730182]; N(alpha)-methyl-L-tryptophan [PMID 31054353]; N,N,N',N'-tetrakis(2-pyridylmethyl)ethylenediamine [PMID 12756304]; Selenium [PMID 19244175]; Vitamin E [PMID 19244175]; acrolein [PMID 32699268]; alpha-pinene [PMID 32699268]; benzo[a]pyrene [PMID 20504355, 26238291, 27901495]; chelator [PMID 30911355]; copper(II) sulfate [PMID 19549813]; diazinon [PMID 22964155]; lactacystin [PMID 23029392]; ozone [PMID 32699268, 35430440]; progesterone [PMID 23029392]; sodium arsenite [PMID 34032870]; tert-butyl hydroperoxide [PMID 15336504]; urethane [PMID 28818685]; valproic acid [PMID 23179753, 29154799]; volatile organic compound [PMID 32699268]; zinc sulfate [PMID 12756304].